6-methylsalicylate carboxy-lyase
KEGG reaction R03567

Equation:
6-Methylsalicylate <=> 3-Cresol + CO2

Compounds:
CO2 (C00011, CO2)
3-Cresol (C01467, C7H8O)
6-Methylsalicylate (C02657, C8H8O3)

Substrate-product pairs:
3-Cresol / 6-Methylsalicylate (RC00569)

Enzymes:
6-methylsalicylate decarboxylase (EC 4.1.1.52)

Cross-references:
RHEA: 23115
